Ortholog: cell division protein SepF
KEGG ortholog K09152
Symbol: sepF

## Functional classification
- KEGG Orthology (KO) > Not Included in Pathway or Brite > Unclassified: signaling and cellular processes > Cell growth

## Cross-references
- COG: COG2450

## References
- Nussbaum P et al. The archaeal protein SepF is essential for cell division in Haloferax volcanii. Nat Commun 12:3469 (2021) PMID:34103513
